4-methylmuconolactone = (2Z,4Z)-3-methylmuconate + H(+)
Rhea reaction RHEA:80671

Participants:
- 4-methylmuconolactone [4-carboxylatomethyl-4-methylbut-2-en-1,4-olide(1−)]: CHEBI:57888; formula C7H7O4, charge -1; SMILES CC1(CC(=O)[O-])C=CC(=O)O1
- (2Z,4Z)-3-methylmuconate [3-methyl-cis,cis-muconate]: CHEBI:231634; formula C7H6O4, charge -2; SMILES CC(/C=C\C(=O)[O-])=C/C(=O)[O-]
- H(+) [hydron]: CHEBI:15378; formula H, charge 1; SMILES [H+]
Reaction SMILES (left to right): CC1(CC(=O)[O-])C=CC(=O)O1>>CC(/C=C\C(=O)[O-])=C/C(=O)[O-].[H+]
Status: approved, chemically balanced.
Cross-references: KEGG R05300; MetaCyc RXN-10081

Literature: PMID:2327971, PMID:17172348
